# Cont
Organism: Drosophila melanogaster
Protein name: Contactin

Ligands in cell-cell communication lists:
- CG30281: listed by FlyPhoneDB2; other; moderate rank; prediction
- CG41520: listed by FlyPhoneDB2; other; moderate rank; prediction
- Cont (Contactin): listed by FlyPhoneDB2; other; high rank; annotation
- Nrg (Neuroglian): listed by FlyPhoneDB2; other; moderate rank; prediction